A KEGG ortholog group

## Diseases
- Williams-Beuren syndrome (H01439)

## Functional classification
- KEGG Orthology (KO) > Brite Hierarchies > Protein families: genetic information processing > Ribosome biogenesis
- Enzymes > 2. Transferases > 2.1  Transferring one-carbon groups > 2.1.1  Methyltransferases > 2.1.1.309  this ortholog
- Ribosome biogenesis > Eukaryotic type > Pre-40S particles > Export and cytoplasmic maturation factors

This ortholog is 18S rRNA (guanine1575-N7)-methyltransferase.
KEGG ortholog K19306
Symbol: BUD23
EC: 2.1.1.309

## Genes in model organisms
- Homo sapiens (human): BUD23
- Mus musculus (house mouse): Bud23
- Drosophila melanogaster (fruit fly): CG10903
- Caenorhabditis elegans (nematode): C27F2.4
- Saccharomyces cerevisiae (budding yeast): BUD23
- Arabidopsis thaliana (thale cress): RID2
- Rattus norvegicus (rat): Bud23
- Danio rerio (zebrafish): bud23
- Schizosaccharomyces pombe (fission yeast): bud23
- Oryza sativa japonica (Japanese rice): 4331056

## Cross-references
- COG: COG2226

## References
- White J et al. Bud23 methylates G1575 of 18S rRNA and is required for efficient nuclear export of pre-40S subunits. Mol Cell Biol 28:3151-61 (2008) PMID:18332120
